EC 1.1.1.439: 17-dehydrostemmadenine reductase

Reaction catalysed:
- 15alpha-stemmadenine + NADP(+) = 17-dehydrostemmadenine + NADPH + 2 H(+)
Comments:
- The enzyme, characterized from the plant Catharanthus roseus (Madagascar periwinkle), participates in a biosynthetic pathway that leads to production of the bisindole alkaloid compounds vinblastine and vincristine, which are used as anticancer drugs.
Class: Oxidoreductases (EC 1.-.-.-) > Acting on the CH-OH group of donors (EC 1.1.-.-) > With NAD(+) or NADP(+) as acceptor (EC 1.1.1.-)
Rhea reactions: 15alpha-stemmadenine + NADP(+) = 17-dehydrostemmadenine + NADPH + 2 H(+) (RHEA:58564)
Pathways recorded on its proteins:
- Alkaloid biosynthesis (1)

Swiss-Prot proteins (1 in 1 organisms):
- Catharanthus roseus (Madagascar periwinkle) (Vinca rosea): Redox2 (A0A2P1GIY9)
